2-dehydro-3-deoxygalactonate kinase (2-dehydro-3-deoxygalactonokinase, dgoK, UniProt P31459)

Organism: Escherichia coli K-12
EC: 2.7.1.58

Reactions catalysed:
2-dehydro-3-deoxy-D-galactonate + Adenosine triphosphate => Adenosine diphosphate + Hydrogen Ion + 2-dehydro-3-deoxy-D-galactonate 6-phosphate

Function:
Carbohydrate transport and metabolism. ATP + 2-dehydro-3-deoxy-D-galactonate = ADP + 2-dehydro-3-deoxy-D-galactonate 6-phosphate.